MetaCyc pathway class: L-isoleucine Biosynthesis

ModelSEED biochemistry holds 28 reactions in this class.

Broader classes: Proteinogenic Amino Acid Biosynthesis; Amino Acid Biosynthesis

Narrower classes: L-threonine Biosynthesis

Pathways whose reactions all fall in this class (11):
- L-aspartate biosynthesis (1 reactions)
- L-aspartate degradation I (1 reactions)
- L-homoserine biosynthesis (5 reactions)
- L-isoleucine biosynthesis I (from threonine) (7 reactions)
- L-isoleucine biosynthesis II (8 reactions)
- L-isoleucine biosynthesis III (7 reactions)
- L-isoleucine biosynthesis IV (7 reactions)
- L-isoleucine biosynthesis V (3 reactions)
- L-threonine biosynthesis (2 reactions)
- superpathway of L-isoleucine biosynthesis I (15 reactions)
- superpathway of L-threonine biosynthesis (8 reactions)